NPSR1 (Homo sapiens): relations recorded in Comparative Toxicogenomics Database

NPSR1 is affected by aflatoxin B1 [PMID 27153756]; amiodarone [PMID 19774075]; atrazine [PMID 22378314]; benzo[a]pyrene [PMID 27901495]; bisphenol A [PMID 31601247]; cadmium atom [PMID 24376830]; permethrin [PMID 37047231]; valproic acid [PMID 29154799].